GSTCD (Homo sapiens): relations recorded in Comparative Toxicogenomics Database
Pathway Commons computed the links between genes from records about chemicals. Many just mean that two genes share a chemical or a treatment in the cited papers.

GSTCD has its state changed by OGA.
GSTCD is affected by CGP 52608 [PMID 28238834]; all-trans-retinoic acid [PMID 33167477]; benzo[a]pyrene [PMID 27901495]; bisphenol A [PMID 31601247]; bortezomib [PMID 20977926]; cisplatin [PMID 27594783]; cyclosporin A [PMID 20106945, 25562108]; cytarabine [PMID 19194470]; doxorubicin [PMID 29803840]; enzyme inhibitor [PMID 23301498]; formaldehyde [PMID 27905399]; fulvestrant [PMID 31601247]; ivermectin [PMID 32959892]; ochratoxin A [PMID 30559759]; paracetamol [PMID 26690555]; valproic acid [PMID 25979313, 29154799].
GSTCD is in a complex with RORA.